a beta-D-galactosyl-(1->4)-beta-D-glucosyl-(1<->1)-ceramide + UDP-N-acetyl-alpha-D-glucosamine = beta-D-GlcNAc-(1->3)-beta-D-Gal-(1->4)-beta-D-Glc-(1<->1)-ceramide + UDP + H(+)
Rhea reaction RHEA:61064

Participants:
- a beta-D-galactosyl-(1->4)-beta-D-glucosyl-(1<->1)-ceramide [β-D-galactosyl-(1→4)-β-D-glucosyl-(1↔1)-ceramide]: CHEBI:79208; formula C16H27NO13R2, charge 0; SMILES *C(=O)N[C@@H](CO[C@@H]1O[C@H](CO)[C@@H](O[C@@H]2O[C@H](CO)[C@H](O)[C@H](O)[C@H]2O)[C@H](O)[C@H]1O)[C@@H](*)O
- UDP-N-acetyl-alpha-D-glucosamine [UDP-N-acetyl-α-D-glucosamine(2−)]: CHEBI:57705; formula C17H25N3O17P2, charge -2; SMILES CC(=O)N[C@H]1[C@@H](OP(=O)([O-])OP(=O)([O-])OC[C@H]2O[C@@H](n3ccc(=O)[nH]c3=O)[C@H](O)[C@@H]2O)O[C@H](CO)[C@@H](O)[C@@H]1O
- beta-D-GlcNAc-(1->3)-beta-D-Gal-(1->4)-beta-D-Glc-(1<->1)-ceramide [N-acetyl-β-D-glucosaminyl-(1→3)-β-D-galactosyl-(1→4)-β-D-glucosyl-(1↔1')-ceramide]: CHEBI:142587; formula C24H40N2O18R2, charge 0; SMILES [1*][C@@H](O)[C@H](CO[C@@H]1O[C@H](CO)[C@@H](O[C@@H]2O[C@H](CO)[C@H](O)[C@H](O[C@@H]3O[C@H](CO)[C@@H](O)[C@H](O)[C@H]3NC(C)=O)[C@H]2O)[C@H](O)[C@H]1O)NC([2*])=O
- UDP [UDP(3−)]: CHEBI:58223; formula C9H11N2O12P2, charge -3; SMILES O=c1ccn([C@@H]2O[C@H](COP(=O)([O-])OP(=O)([O-])[O-])[C@@H](O)[C@H]2O)c(=O)[nH]1
- H(+) [hydron]: CHEBI:15378; formula H, charge 1; SMILES [H+]
Reaction SMILES (left to right): *C(=O)N[C@@H](CO[C@@H]1O[C@H](CO)[C@@H](O[C@@H]2O[C@H](CO)[C@H](O)[C@H](O)[C@H]2O)[C@H](O)[C@H]1O)[C@@H](*)O.CC(=O)N[C@H]1[C@@H](OP(=O)([O-])OP(=O)([O-])OC[C@H]2O[C@@H](N3C=CC(=O)NC3=O)[C@H](O)[C@@H]2O)O[C@H](CO)[C@@H](O)[C@@H]1O>>[1*][C@@H](O)[C@H](CO[C@@H]1O[C@H](CO)[C@@H](O[C@@H]2O[C@H](CO)[C@H](O)[C@H](O[C@@H]3O[C@H](CO)[C@@H](O)[C@H](O)[C@H]3NC(C)=O)[C@H]2O)[C@H](O)[C@H]1O)NC([2*])=O.O=C1C=CN([C@@H]2O[C@H](COP(=O)([O-])OP(=O)([O-])[O-])[C@@H](O)[C@H]2O)C(=O)N1.[H+]
Status: approved, chemically balanced.
General form of 1 reaction(s):
- a beta-D-Gal-(1->4)-beta-D-Glc-(1<->1)-Cer(d18:1(4E)) + UDP-N-acetyl-alpha-D-glucosamine = a beta-D-GlcNAc-(1->3)-beta-D-Gal-(1->4)-beta-D-Glc-(1<->1)-Cer(d18:1(4E)) + UDP + H(+) (RHEA:13905)

Literature: PMID:2960671
